L-histidine biosynthesis in Edwardsiella ictaluri (strain 93-146)

Class: Amino-acid biosynthesis

Sub-pathway: L-histidine from 5-phospho-alpha-D-ribose 1-diphosphate
Step 1 of 9: ATP phosphoribosyltransferase, gene hisG (NT01EI_2564), UniProt C5BG10, EC 2.4.2.17
  1-(5-phospho-beta-D-ribosyl)-ATP + diphosphate = 5-phospho-alpha-D-ribose 1-diphosphate + ATP [RHEA:18473]
  Cofactors: Mg(2+)
  Regulation: Feedback inhibited by histidine.
  Location: Cytoplasm
  Function: Catalyzes the condensation of ATP and 5-phosphoribose 1-diphosphate to form N'-(5'-phosphoribosyl)-ATP (PR-ATP). Has a crucial role in the pathway because the rate of histidine biosynthesis seems to be controlled primarily by regulation of HisG enzymatic activity.
  Evidence for the pathway: by sequence model
Step 4 of 9: 1-(5-phosphoribosyl)-5-[(5-phosphoribosylamino)methylideneamino] imidazole-4-carboxamide isomerase, gene hisA (NT01EI_2569), UniProt C5BG15, EC 5.3.1.16
  1-(5-phospho-beta-D-ribosyl)-5-[(5-phospho-beta-D-ribosylamino)methylideneamino]imidazole-4-carboxamide = 5-[(5-phospho-1-deoxy-D-ribulos-1-ylimino)methylamino]-1-(5-phospho-beta-D-ribosyl)imidazole-4-carboxamide [RHEA:15469]
  Location: Cytoplasm
  Evidence for the pathway: by sequence model
Step 5 of 9: Imidazole glycerol phosphate synthase subunit HisF, gene hisF (NT01EI_2570), UniProt C5BG16, EC 4.3.2.10
  5-[(5-phospho-1-deoxy-D-ribulos-1-ylimino)methylamino]-1-(5-phospho-beta-D-ribosyl)imidazole-4-carboxamide + L-glutamine = D-erythro-1-(imidazol-4-yl)glycerol 3-phosphate + 5-amino-1-(5-phospho-beta-D-ribosyl)imidazole-4-carboxamide + L-glutamate + H(+) [RHEA:24793]
  Location: Cytoplasm
  Evidence for the pathway: by sequence model
